Possible Homo sapiens genes, matched automatically to the figure's text: AMPH, BDNF, RGS4, RAF1, PTEN, PDK1

Caption: Schematic illustrating that AMPH indirectly stimulates dopamine (DA), glutamate (glu) and BDNF (B) release and stimulation of D1 dopamine, glutamate, and TrkB receptors, respectively, in the striatum. As a result, AMPH activates the major kinase pathways in medium spiny neurons: PKA, MAPK, and PI3-K, as a result of a cascade of events indirectly triggered by dopamine release. Whether or not AMPH stimulates interactions between G-protein coupled receptors and TrkB that contribute to PI3-K and ERK activation of striatal genes is still under investigation. Further, evidence for a nuclear PI3-K signaling pathway rapidly activated by AMPH is proposed. Finally, because acute and repeated AMPH downregulates RGS4, the amplitude and duration of action of a subset of Gi/Go/Gαq-coupled receptors may be upregulated and extended in the striatum. AC=adenylate cyclase, DAT=dopamine transporter, MSK=mitogen-stimulated kinase, PKA=protein kinase A, PLCγ=phospholipase C gamma, RSK=ribosomal S6 kinase.
Paper: Regulation of Psychostimulant-induced Signaling and Gene Expression in the Striatum. Jacqueline F. McGinty, et al. J Neurochem. ;104(6):1440-1449. PMC3120109, F4
Pathway figure: Schematic illustrating that AMPH indirectly stimulates dopamine (DA), glutamate (glu) and BDNF (B) release and stimulation of D1 dopamine, glutamate, and TrkB receptors, respectively, in the striatum
